EC 1.14.13.M56 (BRENDA)
MetaCyc pathways: ubiquinol-10 biosynthesis (early decarboxylation); ubiquinol-10 biosynthesis (late decarboxylation); ubiquinol-7 biosynthesis (early decarboxylation); ubiquinol-7 biosynthesis (late decarboxylation); ubiquinol-8 biosynthesis (early decarboxylation); ubiquinol-8 biosynthesis (late decarboxylation); ubiquinol-9 biosynthesis (early decarboxylation); ubiquinol-9 biosynthesis (late decarboxylation)